Curated chemical-gene interactions, Comparative Toxicogenomics Database
Organism: Homo sapiens

Interactions in context:
- CLDN1 gene SNP affects the susceptibility to the compound (PMID 23136956)

Compound: Organic Chemicals (MeSH D009930)
